MNXR110746: glutathione: 15-HPETE oxidoreductase

Reaction: glutathione disulfide (MNXM1371191) + (15S)-hydroxy-(5Z,8Z,11Z,13E)-eicosatetraenoate (MNXM2059) + H2O (WATER) = 2 glutathione (MNXM490899) + (15S)-hydroperoxy-(5Z,8Z,11Z,13E)-eicosatetraenoate (MNXM730447)
Mass and charge balanced.
Compounds:
- glutathione disulfide (MNXM1371191; chebi:58297), C20H30N6O12S2, charge -2, SMILES [NH3+][C@@H](CCC(=O)N[C@@H](CSSC[C@H](NC(=O)CC[C@H]([NH3+])C(=O)[O-])C(=O)NCC(=O)[O-])C(=O)NCC(=O)[O-])C(=O)[O-]
- (15S)-hydroxy-(5Z,8Z,11Z,13E)-eicosatetraenoate (MNXM2059; chebi:57409), C20H31O3, charge -1, SMILES CCCCC[C@H](O)/C=C/C=C\C/C=C\C/C=C\CCCC(=O)[O-]
- H2O (WATER; mnx:WATER), H2O, charge 0, SMILES [H]O[H]
- glutathione (MNXM490899; chebi:57925), C10H16N3O6S, charge -1, SMILES [NH3+][C@@H](CCC(=O)N[C@@H](CS)C(=O)NCC(=O)[O-])C(=O)[O-]
- (15S)-hydroperoxy-(5Z,8Z,11Z,13E)-eicosatetraenoate (MNXM730447; chebi:57446), C20H31O4, charge -1, SMILES CCCCC[C@@H](/C=C/C=C\C/C=C\C/C=C\CCCC(=O)[O-])OO
EC numbers: 1.11.1.12 (phospholipid-hydroperoxide glutathione peroxidase); 1.11.1.9 (glutathione peroxidase)

The same reaction in each source database:
- KEGG R07035 (glutathione: 15-HPETE oxidoreductase): 2 Glutathione + 15(S)-HPETE <=> Glutathione disulfide + (15S)-15-Hydroxy-5,8,11-cis-13-trans-eicosatetraenoate + H2O
- MetaCyc RXN66-490: (15S)-HpETE + 2 glutathione => 15(S)-HETE + H2O + glutathione disulfide
- Rhea 76695: (15S)-hydroperoxy-(5Z,8Z,11Z,13E)-eicosatetraenoate + 2 glutathione = (15S)-hydroxy-(5Z,8Z,11Z,13E)-eicosatetraenoate + glutathione disulfide + H2O
- ModelSEED rxn04841 (Glutathione: 15-HPETE oxidoreductase; R07035): 2 GSH + 15(S)-HPETE = H2O + Oxidized glutathione + 15(S)-HETE
- VMH HMR_0988: Water + Oxidized glutathione + 15S-Hydroxy-5Z,8Z,11Z,13E-Eicosatetraenoic Acid => 15(S)-HPETE(1-) + 2 Reduced glutathione
